# MFS transporter, DHA2 family, integral membrane protein
KEGG ortholog K05557
Symbol: actVA1

## Functional classification
- KEGG Orthology (KO) > Brite Hierarchies > Protein families: signaling and cellular processes > Transporters
- Transporters > Major facilitator superfamily (MFS) > Drug transporters > Drug:H+ antiporter-2 (14 spanner) (DHA2) family

## Cross-references
- TC: 2.A.1.3.7
